uracilylalanine synthase
Rhea reaction RHEA:11496

Enzyme classification: EC 2.5.1.53, uracilylalanine synthase
Equation: O-acetyl-L-serine + uracil = 3-(uracil-1-yl)-L-alanine + acetate + H(+)
Left side:
- O-acetyl-L-serine [O-acetyl-L-serine zwitterion]: CHEBI:58340; formula C5H9NO4, charge 0; SMILES CC(=O)OC[C@H]([NH3+])C(=O)[O-]
- uracil: CHEBI:17568; formula C4H4N2O2, charge 0; SMILES O=c1cc[nH]c(=O)[nH]1
Right side:
- 3-(uracil-1-yl)-L-alanine [3-(uracil-1-yl)-L-alanine zwitterion]: CHEBI:57543; formula C7H9N3O4, charge 0; SMILES [NH3+][C@@H](Cn1ccc(=O)[nH]c1=O)C(=O)[O-]
- acetate: CHEBI:30089; formula C2H3O2, charge -1; SMILES CC(=O)[O-]
- H(+) [hydron]: CHEBI:15378; formula H, charge 1; SMILES [H+]
Reaction SMILES (left to right): CC(=O)OC[C@H]([NH3+])C(=O)[O-].O=C1C=CNC(=O)N1>>[NH3+][C@@H](CN1C=CC(=O)NC1=O)C(=O)[O-].CC(=O)[O-].[H+]
Status: approved, chemically balanced.
Gene Ontology function: GO:0050471 uracilylalanine synthase activity
Cross-references: MetaCyc RXN-7541; KEGG R03131
Comment: Published in: Ahmmad, M.A.S., Maskall, C.S. and Brown, E.G. Partial-purification and properties of willardiine and synthase activity from Pisum sativum. Phytochemistry 23 (1984) 265–270. Ikegami, F., Kaneko, M., Lambein, F., Kuo, Y.-H. and Murakoshi, I. Difference between uracilylalanine synthases and cysteine synthases in Pisum sativum. Phytochemistry 26 (1987) 2699–2704. Murakoshi, I., Ikegami, F., Ookawa, N., Ariki, T., Haginiwa, J., Kuo, Y.-H. and Lambein, F. Biosynthesis of the uracilylalanines willardiine and isowillardiine in higher plants. Phytochemistry 17 (1978) 1571–1576.
